Organism: Rickettsia bellii (strain OSU 85-389)

Sub-pathway: (S)-tetrahydrodipicolinate from L-aspartate
Step 3 of 4: 4-hydroxy-tetrahydrodipicolinate synthase, gene dapA (A1I_04805), UniProt A8GWS1, EC 4.3.3.7
  L-aspartate 4-semialdehyde + pyruvate = (2S,4S)-4-hydroxy-2,3,4,5-tetrahydrodipicolinate + H2O + H(+) [RHEA:34171]
  Location: Cytoplasm
  Function: Catalyzes the condensation of (S)-aspartate-beta-semialdehyde [(S)-ASA] and pyruvate to 4-hydroxy-tetrahydrodipicolinate (HTPA).
  Evidence for the pathway: by sequence model
Step 4 of 4: 4-hydroxy-tetrahydrodipicolinate reductase, gene dapB (A1I_01615), UniProt A8GV42, EC 1.17.1.8
  (S)-2,3,4,5-tetrahydrodipicolinate + NAD(+) + H2O = (2S,4S)-4-hydroxy-2,3,4,5-tetrahydrodipicolinate + NADH + H(+) [RHEA:35323]
  (S)-2,3,4,5-tetrahydrodipicolinate + NADP(+) + H2O = (2S,4S)-4-hydroxy-2,3,4,5-tetrahydrodipicolinate + NADPH + H(+) [RHEA:35331]
  Location: Cytoplasm
  Evidence for the pathway: by sequence model

Sub-pathway: LL-2,6-diaminopimelate from (S)-tetrahydrodipicolinate (succinylase route)
Step 3 of 3: Succinyl-diaminopimelate desuccinylase, gene dapE (A1I_07900), UniProt A8GYC8, EC 3.5.1.18
  N-succinyl-(2S,6S)-2,6-diaminopimelate + H2O = (2S,6S)-2,6-diaminopimelate + succinate [RHEA:22608]
  Cofactors: Zn(2+), Co(2+)
  Function: Catalyzes the hydrolysis of N-succinyl-L,L-diaminopimelic acid (SDAP), forming succinate and LL-2,6-diaminopimelate (DAP), an intermediate involved in the bacterial biosynthesis of lysine and meso-diaminopimelic acid, an essential component of bacterial cell walls.
  Evidence for the pathway: by sequence model

Sub-pathway: DL-2,6-diaminopimelate from LL-2,6-diaminopimelate
Step 1 of 1: Diaminopimelate epimerase, gene dapF (A1I_04280), UniProt A8GWH4, EC 5.1.1.7
  (2S,6S)-2,6-diaminopimelate = meso-2,6-diaminopimelate [RHEA:15393]
  Location: Cytoplasm
  Evidence for the pathway: by sequence model

Pathway: L-lysine biosynthesis via DAP pathway (amino-acid biosynthesis) in Rickettsia bellii (strain OSU 85-389).
